Pathway: Cofactor biosynthesis
Organism: Methanococcus aeolicus (strain ATCC BAA-1280 / DSM 17508 / OCM 812 / Nankai-3)

Class: Cofactor biosynthesis

Member: Iron-guanylylpyridinol cofactor biosynthesis protein HcgF, gene hcgF (Maeo_0668), UniProt A6UUT0, EC 2.3.1.-
  guanylylpyridinol-AMP + L-cysteinyl-[protein] => S-guanylylpyridinol-L-cysteinyl-[protein] + AMP + H(+) [RHEA:85899]
  Evidence for the pathway: by sequence model
